Ortholog: disintegrin and metalloproteinase domain-containing protein 21
KEGG ortholog K08610
Symbol: ADAM21
EC: 3.4.24.-

## Functional classification
- KEGG Orthology (KO) > Brite Hierarchies > Protein families: metabolism > Peptidases and inhibitors
- Peptidases and inhibitors > Metallo peptidases > Family M12: astacin/adamalysin family

## Genes in model organisms
- Homo sapiens (human): ADAM21
- Mus musculus (house mouse): Adam21
- Rattus norvegicus (rat): Adam29, Adam21

## References
- Klein T and Bischoff R. Active metalloproteases of the A Disintegrin and Metalloprotease (ADAM) family: biological function and structure. J Proteome Res 10:17-33 (2011) doi:10.1021/pr100556z
- Hooft van Huijsduijnen R. ADAM 20 and 21; two novel human testis-specific membrane metalloproteases with similarity to fertilin-alpha. Gene 206:273-82 (1998) PMID:9469942
